Spermidine biosynthesis in Pectobacterium atrosepticum (strain SCRI 1043 / ATCC BAA-672) (Erwinia carotovora subsp. atroseptica)

Class: Amine and polyamine biosynthesis

Sub-pathway: spermidine from putrescine
Step 1 of 1: Polyamine aminopropyltransferase, gene speE (ECA3333), UniProt Q6D1W4, EC 2.5.1.16
  S-adenosyl 3-(methylsulfanyl)propylamine + putrescine = S-methyl-5'-thioadenosine + spermidine + H(+) [RHEA:12721]
  Location: Cytoplasm
  Evidence for the pathway: by sequence model
